One subsystem of OptFlux repository model iCY1106, a genome-scale metabolic model of an organism that the file does not name: 2 reactions and 4 genes.

1. diacylglycerol cholinephosphotransferase, EC 2.7.8.2
   H+ + 1,2-Diacyl-sn-glycerol + cdp-choline -> cytidine-5'-monophosphate + phosphatidylcholine  (cytoplasm)
   Genes: MA-055-64

2. glycerone-phosphate O-acyltransferase, EC 2.3.1.42
   H+ + glycerone phosphate + 0.158 hexadecanoyl-coa + 0.064 octadecanoyl-coa + 0.0118 Eicosanoyl-CoA + 0.034 Docosanoyl-CoA + 0.311 octadecenoyl-coa + 0.101 linoleoyl-CoA + 0.1062 gamma-Linolenoyl-CoA + 0.202 Arachidonyl-CoA + 0.006 Icosenoyl-CoA + 0.007 (11Z,14Z)-Icosadienoyl-CoA -> CoA + acylglycerone phosphates  (cytoplasm)
   Genes: (MA-213-610) or (MA-090-266) or (MA-334-97)

Genes: MA-055-64, MA-213-610, MA-090-266, MA-334-97

Subsystem: Lipid Metabolism:Glycerolipid metabolism:Glycerophospholipid metabolism